(enterobacterial common antigen)x4 undecaprenyl-diphosphate (cpd15458) in ModelSEED biochemistry

formula C151H234N12O67P2, charge -6, mass 3348.0; SMILES CC(=O)N[C@@H]1[C@H](O[C@H]2[C@H](O)[C@@H](NC(C)=O)[C@@H](O[C@@H]3[C@@H](O)[C@@H](O[C@H]4[C@H](O)[C@H](NC(C)=O)[C@H](O[C@H]5[C@H](O)[C@@H](NC(C)=O)[C@@H](O[C@@H]6[C@@H](O)[C@@H](O[C@H]7[C@H](O)[C@H](NC(C)=O)[C@H](O[C@H]8[C@H](O)[C@@H](NC(C)=O)[C@@H](O[C@@H]9[C@@H](O)[C@@H](O[C@H]%10[C@H](O)[C@H](NC(C)=O)[C@H](O[C@H]%11[C@H](O)[C@@H](NC(C)=O)[C@@H](OP(=O)([O-])OP(=O)([O-])OC/C=C(/C)CC/C=C(/C)CC/C=C(/C)CC/C=C(/C)CC/C=C(/C)CC/C=C(/C)CC/C=C(/C)CC/C=C(/C)CC/C=C(/C)CC/C=C(/C)CCC=C(C)C)O[C@@H]%11CO)O[C@@H]%10C(=O)[O-])O[C@H](C)[C@@H]9NC(C)=O)O[C@@H]8CO)O[C@@H]7C(=O)[O-])O[C@H](C)[C@@H]6NC(C)=O)O[C@@H]5CO)O[C@@H]4C(=O)[O-])O[C@H](C)[C@@H]3NC(C)=O)O[C@@H]2CO)O[C@H](C(=O)[O-])[C@@H](O[C@H]2O[C@H](C)[C@H](NC(C)=O)[C@H](O)[C@H]2O)[C@@H]1O; InChIKey FWMHOCJQWPJMQV-JQQGILLWSA-H

Synonyms: (enterobacterial common antigen)4-undecaprenyl diphosphate

MetaCyc CPD0-2138; BiGG eca4und

Formed in:
- (enterobacterial common antigen)x3 undecaprenyl-diphosphate + Undecaprenyl-diphospho N-acetylglucosamine-N-acetylmannosaminuronate-N-acetamido-4,6-dideoxy-D-galactose <=> H+ + Bactoprenyl diphosphate + (enterobacterial common antigen)x4 undecaprenyl-diphosphate (rxn08410)
Consumed in:
- 4 H+ + core oligosaccharide lipid A + (enterobacterial common antigen)x4 undecaprenyl-diphosphate <=> Bactoprenyl diphosphate + (enterobacterial common antigen)x4 core oligosaccharide lipid A (rxn08407)